TFPT: innate immunity interactions
Curated in InnateDB. Organism: Homo sapiens.

APP interacts with TFPT (physical association). protein array, PMID 21832049